Organism: Methanosarcina acetivorans (strain ATCC 35395 / DSM 2834 / JCM 12185 / C2A)

Sub-pathway: 5-aminolevulinate from L-glutamyl-tRNA(Glu)
Step 1 of 2: Glutamyl-tRNA reductase, gene hemA (MA_0577), UniProt Q8TT60, EC 1.2.1.70
  (S)-4-amino-5-oxopentanoate + tRNA(Glu) + NADP(+) = L-glutamyl-tRNA(Glu) + NADPH + H(+) [RHEA:12344]
  Evidence for the pathway: by sequence model
Step 2 of 2: Glutamate-1-semialdehyde 2,1-aminomutase, gene hemL (MA_0581), UniProt Q8TT57, EC 5.4.3.8
  (S)-4-amino-5-oxopentanoate = 5-aminolevulinate [RHEA:14265]
  Cofactors: pyridoxal 5'-phosphate
  Location: Cytoplasm
  Evidence for the pathway: by sequence model

Sub-pathway: coproporphyrinogen-III from 5-aminolevulinate
Step 2 of 4: Probable porphobilinogen deaminase, gene hemC (MA_0582), UniProt Q8TT56, EC 2.5.1.61
  4 porphobilinogen + H2O = hydroxymethylbilane + 4 NH4(+) [RHEA:13185]
  Cofactors: dipyrromethane
  Function: Tetrapolymerization of the monopyrrole PBG into the hydroxymethylbilane pre-uroporphyrinogen in several discrete steps.
  Evidence for the pathway: by sequence model

Pathway: protoporphyrin-IX biosynthesis (porphyrin-containing compound metabolism) in Methanosarcina acetivorans (strain ATCC 35395 / DSM 2834 / JCM 12185 / C2A).
